MNXR173524: 15-cis-phytoene:acceptor oxidoreductase (3,4-didehydrolycopene-forming)

Reaction: AH2 + all-trans-lycopene + O2 = all-trans-3,4-didehydrolycopene + A + H2O
Not balanced or not checked.
Compounds:
- AH2 (MNXM1102421; seedM:cpd11610)
- all-trans-lycopene (MNXM1364638; chebi:15948), C40H56, charge 0, SMILES CC(C)=CCC/C(C)=C/C=C/C(C)=C/C=C/C(C)=C/C=C/C=C(C)/C=C/C=C(C)/C=C/C=C(\C)CCC=C(C)C
- O2 (MNXM735438; chebi:15379), O2, charge 0, SMILES O=O
- all-trans-3,4-didehydrolycopene (MNXM2500; chebi:62474), C40H54, charge 0, SMILES CC(C)=C/C=C/C(C)=C/C=C/C(C)=C/C=C/C(C)=C/C=C/C=C(C)/C=C/C=C(C)/C=C/C=C(\C)CCC=C(C)C
- A (MNXM35; chebi:13193), H4*, charge 0, SMILES [H][*]([H])([H])[H]
- H2O (WATER; mnx:WATER), H2O, charge 0, SMILES [H]O[H]
EC numbers: 1.3.99.30 (phytoene desaturase (3,4-didehydrolycopene-forming))

The same reaction in each source database:
- ModelSEED rxn15683 (15-cis-phytoene:acceptor oxidoreductase (3,4-didehydrolycopene-forming); R07518): O2 + Lycopene + AH2 = H2O + A + 3,4-Dehydrolycopene
